Tetrahydrofolate interconversion in Nocardioides sp. (strain ATCC BAA-499 / JS614)

Class: One-carbon metabolism

Member: Formate--tetrahydrofolate ligase, gene fhs (Noca_4561), UniProt A1SQH3, EC 6.3.4.3
  (6S)-5,6,7,8-tetrahydrofolate + formate + ATP = (6R)-10-formyltetrahydrofolate + ADP + phosphate [RHEA:20221]
  Evidence for the pathway: by sequence model
Member: Bifunctional protein FolD 1, gene folD1 (Noca_0641), UniProt A1SED2, EC 1.5.1.5, 3.5.4.9
  (6R)-5,10-methylene-5,6,7,8-tetrahydrofolate + NADP(+) = (6R)-5,10-methenyltetrahydrofolate + NADPH [RHEA:22812]
  (6R)-5,10-methenyltetrahydrofolate + H2O = (6R)-10-formyltetrahydrofolate + H(+) [RHEA:23700]
  Evidence for the pathway: by sequence model
Member: Bifunctional protein FolD 2, gene folD2 (Noca_3582), UniProt A1SMP7, EC 1.5.1.5, 3.5.4.9
  (6R)-5,10-methylene-5,6,7,8-tetrahydrofolate + NADP(+) = (6R)-5,10-methenyltetrahydrofolate + NADPH [RHEA:22812]
  (6R)-5,10-methenyltetrahydrofolate + H2O = (6R)-10-formyltetrahydrofolate + H(+) [RHEA:23700]
  Function: Catalyzes the oxidation of 5,10-methylenetetrahydrofolate to 5,10-methenyltetrahydrofolate and then the hydrolysis of 5,10-methenyltetrahydrofolate to 10-formyltetrahydrofolate.
  Evidence for the pathway: by sequence model
